Inhibition, Nuclear factor kappa B (NF-kB)
Key event 202, AOP-Wiki

Level of organisation: Molecular
Cell type: T cell
Organ: immune system
Component: process I-kappaB kinase/NF-kappaB signaling (GO:0007249), object transcription factor NF-kappa-B subunit (PR:000001753), action decreased
Upstream events: Induction, IKB inhibitory protein; Impaired IL-1R1 signaling in T cell; Inhibition, IKK complex; Increase, Mitochondrial dysfunction; Activation of specific nuclear receptors, PPAR-gamma activation
Downstream events: Suppression, Inflammatory cytokines; Suppression of  T cell activation; Activation, Caspase 8 pathway; Increase in inflammation; Diminished survival of naive B lymphocytes; Diminished proliferation of activated B lymphocytes; Diminished differentiation of activated B lymphocytes
Taxa (evidence): Homo sapiens (high), Mus musculus (high), Rattus norvegicus (high)
Life stages: All life stages (high)
Sex: Unspecific (high)

Part of:
- Glucocorticoid Receptor Activation Leading to Increased Disease Susceptibility (AOP 14, as key event)
- Impaired IL-1R1 signaling leading to Impaired T-Cell Dependent Antibody Response (AOP 277, as key event)
- IKK complex inhibition leading to liver injury (AOP 278, as key event)
- Kidney failure induced by inhibition of mitochondrial electron transfer chain through apoptosis, inflammation and oxidative stress pathways (AOP 447, as key event)
- PPARgamma activation leads to a diminished vaccine response (AOP 618, as key event)

How it works:
The NF-κB pathway consists of a series of events including IRAK (IL-1 receptor-associated kinase) signaling, where the transcription factors of the NF-κB family play the key role. The canonical NF-κB pathway can be activated by a range of stimuli, including TNF receptor activation by TNF-a. Upon pathway activation, the IKK complex will be phosphorylated, which in turn phosphorylates IkBa. This NF-κB inhibitor will be K48-linked ubiquitinated and degradated, allowing NF-κB to translocate to the nucleus. There, this transcription factor can express pro-inflammatory and anti-apoptotic genes. Furthermore, negative feedback genes are also transcribed and include IkBa and A20. When the NF-κB pathway is inhibited, its translocation will be delayed (or absent), resulting in less or no regulation of NF-κB target genes. This can be achieved by IKK inhibitors, proteasome inhibitors, nuclear translocation inhibitors or DNA-binding inhibitors (Gupta et al., 2010; Liu et al., 2017). Therefore, inhibition of IL-1R activation suppresses NF-κB.
In addition to the NF-kB pathway, IRAK activates a variety of transcription factors, including Interferon regulatory factor 5 (IRF5), Adaptor protein-1 (AP-1) and cAMP response element binding protein (CREB), resulting in the expression of broad array of inflammatory molecules and apoptosis-related proteins (Jain, 2014).

How it is measured or detected:
NF-κB transcriptional activity: Beta lactamase reporter gene assay (Miller et al. 2010)
NF-κB transcription: Lentiviral NF-κBGFP reporter with flow cytometry (Moujalled et al. 2012)
IκBα phosphorylation: Western blotting (Miller et al. 2010)
NF-κB p65 (Total/Phospho) ELISA：
ELISA for IL-6, IL-8, and Cox

Taxonomic applicability:
The binding of sex steroids to their respective steroid receptors directly influences NF-κB signaling, resulting in differential production of cytokines and chemokines (McKay and Cidlowski, 1999; Pernis, 2007). 17b-estradiol regulates pro-inflammatory responses that are transcriptionally mediated by NF‑κB through a negative feedback and/or transrepressive interaction with NF-κB (Straub, 2007). Progesterone suppresses innate immune responses and NF-κB signal transduction reviewed by Klein et al. (Klein and Flanagan, 2016). Androgen-receptor signaling antagonises transcriptional factors NF-κB(McKay and Cidlowski, 1999).
Evidence for perturbation of this molecular initiating event by stressor
Dex inhibits IL-1β gene expression in LPS-stimulated RAW 264.7 cells by blocking NF-κB/Rel and AP-1 activation (Jeon et al., 2000).
Various inhibitors for NF‐κB, such as dimethyl fumarate, curcumin, iguratimod, epigalocathechin gallate (EGCG), and DHMEQ inhibits lLPS-induced NF-κB activation and LPS-induced secretion of IL-1β (McGuire et al., 2016; Mucke, 2012; Peng et al., 2012; Suzuki and Umezawa, 2006; Wang et al., 2020; Wang et al., 2018; Wheeler et al., 2004).
TAK-242 (Matsunaga et al., 2011) inhibit TLR4 itself. There are several IRAK4 inhibitors (Lee et al., 2017). These molecules block the upstream signal to NF‐κB activation. IRAK4 has recently attracted attention as a therapeutic target for inflammation and tumor diseases (Chaudhary et al., 2015).
LPS treatment induced a significant upregulation of the mRNA and release of IL-1β from retinal microglia. Minocycline inhibited its releases. Thus, minocycline might exert its antiinflammatory effect on microglia by inhibiting the expression and release of IL-1β (Wang et al., 2005).
Caspase-1 inhibition reduced the release of IL-1β in organotypic slices exposed to LPS+ATP. Administration of pralnacasan (intracerebroventricular, 50 μg) or belnacasan (intraperitoneal, 25–200 mg/kg) to rats blocked seizure-induced production of IL-1β in the hippocampus, and resulted in a twofold delay in seizure onset and 50% reduction in seizure duration (Ravizza et al., 2006).
Belnacasan, an orally active IL-1β converting enzyme/caspase-1 inhibitor, blocked IL-1β secretion with equal potency in LPS-stimulated cells from familial cold urticarial associated symdrome and control subjects (Stack et al., 2005).
In LPS-induced acute lung injury (ALI) mice model, LPS induced inflammatory cytokines such as TNF-α, IL-6, IL-13 and IL-1β were significantly decreased by cinnamaldehyde (CA) (Huang and Wang, 2017).
The suppressing capacities of six cinnamaldehyde-related compounds were evaluated and compared by using the LPS-primed and ATP-activated macrophages. At concentrations of 25~100 mM, cinnamaldehyde and 2-methoxy cinnamaldehyde dose-dependently inhibited IL-1β secretion (Ho et al., 2018).
In vitro, CA decreased the levels of pro-IL-1β and IL-1β in cell culture supernatants, as well as the expression of NLRP3 and IL-1β mRNA in cells. In vivo, CA decreased IL-1β production in serum. Furthermore, CA suppressed LPS-induced NLRP3, p20, Pro-IL-1β, P2X7 receptor (P2X7R) and cathepsin B protein expression in lung, as well as the expression of NLRP3 and IL-1β mRNA (Xu et al., 2017).
IL-1Ra binds IL-1R but does not initiate IL-1 signal transduction (Dripps et al., 1991). Recombinant IL-1Ra (anakinra) is fully active in blocking the IL-1R1, and therefore, the biological activities of IL-1α and IL-1β. The binding of IL-1α and IL-1β to IL-1R1 can be suppressed by soluble IL-1R like rilonacept (Kapur and Bonk, 2009). The binding of IL-1β to IL-1R1 can be inhibited by anti-IL-1β antibody (canakinumab and gevokizumab) (Church and McDermott, 2009) (Roell et al., 2010).
IL-1 is known to mediates autoinflammatory syndrome, such as cryopyrin-associated periodic syndrome, neonatal-onset multisystem inflammatory disease and familial Mediterranean fever. Blocking of binding of IL-1 to IL-1R1 by anakinra, canakinumab, and rilonacept have been already used to treat these autoinflammatory syndrome associated with overactivation of IL-1 signaling (Quartier, 2011).
Dex inhibits IL-1β gene expression in LPS-stimulated RAW 264.7 cells by blocking NF‐κB/Rel and AP-1 activation (Jeon et al., 2000).
Inhibition of IL-1 binding to IL-1R or the decreased production of IL-1b leads to the suppression of IL-1R signaling leading to NF‐κB activation.

References:
Chaudhary, D., Robinson, S., Romero, D.L. (2015), Recent advances in the discovery of small molecule inhibitors of interleukin-1 receptor-associated kinase 4 (IRAK4) as a therapeutic target for inflammation and oncology disorders. J Med Chem 58: 96-110, 10.1021/jm5016044
Church, L.D., McDermott, M.F. (2009), Canakinumab, a fully-human mAb against IL-1beta for the potential treatment of inflammatory disorders. Curr Opin Mol Ther 11: 81-89,
Dripps, D.J., Brandhuber, B.J., Thompson, R.C., et al. (1991), Interleukin-1 (IL-1) receptor antagonist binds to the 80-kDa IL-1 receptor but does not initiate IL-1 signal transduction. J Biol Chem 266: 10331-10336,
Gupta, S.C., Sundaram, C., Reuter, S., et al. (2010), Inhibiting NF-kappaB activation by small molecules as a therapeutic strategy. Biochim Biophys Acta 1799: 775-787, 10.1016/j.bbagrm.2010.05.004
Ho, S.C., Chang, Y.H., Chang, K.S. (2018), Structural Moieties Required for Cinnamaldehyde-Related Compounds to Inhibit Canonical IL-1beta Secretion. Molecules 23, 10.3390/molecules23123241
Huang, H., Wang, Y. (2017), The protective effect of cinnamaldehyde on lipopolysaccharide induced acute lung injury in mice. Cell Mol Biol (Noisy-le-grand) 63: 58-63, 10.14715/cmb/2017.63.8.13
Jain, A., Kaczanowska, S., Davila, E. (2014), IL-1 receptor-associated kinase signaling and its role in inflammation, cancer, progression, and therapy resistance. Frontiers in Immunology 5:553.
Jeon, Y.J., Han, S.H., Lee, Y.W., et al. (2000), Dexamethasone inhibits IL-1 beta gene expression in LPS-stimulated RAW 264.7 cells by blocking NF-kappa B/Rel and AP-1 activation. Immunopharmacology 48: 173-183,
Kapur, S., Bonk, M.E. (2009), Rilonacept (arcalyst), an interleukin-1 trap for the treatment of cryopyrin-associated periodic syndromes. P t 34: 138-141,
Klein, S.L., Flanagan, K.L. (2016), Sex differences in immune responses. Nat Rev Immunol 16: 626-638, 10.1038/nri.2016.90
Lee, K.L., Ambler, C.M., Anderson, D.R., et al. (2017), Discovery of Clinical Candidate 1-{[(2S,3S,4S)-3-Ethyl-4-fluoro-5-oxopyrrolidin-2-yl]methoxy}-7-methoxyisoquinoli ne-6-carboxamide (PF-06650833), a Potent, Selective Inhibitor of Interleukin-1 Receptor Associated Kinase 4 (IRAK4), by Fragment-Based Drug Design. J Med Chem 60: 5521-5542, 10.1021/acs.jmedchem.7b00231
Liu, T., Zhang, L., Joo, D., et al. (2017), NF-kappaB signaling in inflammation. Signal Transduct Target Ther 2, 10.1038/sigtrans.2017.23
Matsunaga, N., Tsuchimori, N., Matsumoto, T., et al. (2011), TAK-242 (resatorvid), a small-molecule inhibitor of Toll-like receptor (TLR) 4 signaling, binds selectively to TLR4 and interferes with interactions between TLR4 and its adaptor molecules. Mol Pharmacol 79: 34-41, 10.1124/mol.110.068064
McGuire, V.A., Ruiz-Zorrilla Diez, T., Emmerich, C.H., et al. (2016), Dimethyl fumarate blocks pro-inflammatory cytokine production via inhibition of TLR induced M1 and K63 ubiquitin chain formation. Sci Rep 6: 31159, 10.1038/srep31159
McKay, L.I., Cidlowski, J.A. (1999), Molecular control of immune/inflammatory responses: interactions between nuclear factor-kappa B and steroid receptor-signaling pathways. Endocr Rev 20: 435-459, 10.1210/edrv.20.4.0375
Mucke, H.A. (2012), Iguratimod: a new disease-modifying antirheumatic drug. Drugs Today (Barc) 48: 577-586, 10.1358/dot.2012.48.9.1855758
Peng, H., Guerau-de-Arellano, M., Mehta, V.B., et al. (2012), Dimethyl fumarate inhibits dendritic cell maturation via nuclear factor kappaB (NF-kappaB) and extracellular signal-regulated kinase 1 and 2 (ERK1/2) and mitogen stress-activated kinase 1 (MSK1) signaling. J Biol Chem 287: 28017-28026, 10.1074/jbc.M112.383380
Pernis, A.B. (2007), Estrogen and CD4+ T cells. Curr Opin Rheumatol 19: 414-420, 10.1097/BOR.0b013e328277ef2a
Quartier, P. (2011), Interleukin-1 antagonists in the treatment of autoinflammatory syndromes, including cryopyrin-associated periodic syndrome. Open Access Rheumatol 3: 9-18, 10.2147/oarrr.S6696
Ravizza, T., Lucas, S.M., Balosso, S., et al. (2006), Inactivation of caspase-1 in rodent brain: a novel anticonvulsive strategy. Epilepsia 47: 1160-1168, 10.1111/j.1528-1167.2006.00590.x
Roell, M.K., Issafras, H., Bauer, R.J., et al. (2010), Kinetic approach to pathway attenuation using XOMA 052, a regulatory therapeutic antibody that modulates interleukin-1beta activity. J Biol Chem 285: 20607-20614, 10.1074/jbc.M110.115790
Stack, J.H., Beaumont, K., Larsen, P.D., et al. (2005), IL-converting enzyme/caspase-1 inhibitor VX-765 blocks the hypersensitive response to an inflammatory stimulus in monocytes from familial cold autoinflammatory syndrome patients. J Immunol 175: 2630-2634,
Straub, R.H. (2007), The complex role of estrogens in inflammation. Endocr Rev 28: 521-574, 10.1210/er.2007-0001
Suzuki, E., Umezawa, K. (2006), Inhibition of macrophage activation and phagocytosis by a novel NF-kappaB inhibitor, dehydroxymethylepoxyquinomicin. Biomed Pharmacother 60: 578-586, 10.1016/j.biopha.2006.07.089
Wang, A.L., Yu, A.C., Lau, L.T., et al. (2005), Minocycline inhibits LPS-induced retinal microglia activation. Neurochem Int 47: 152-158, 10.1016/j.neuint.2005.04.018
Wang, F., Han, Y., Xi, S., et al. (2020), Catechins reduce inflammation in lipopolysaccharide-stimulated dental pulp cells by inhibiting activation of the NF-kappaB pathway. Oral Dis 26: 815-821, 10.1111/odi.13290
Wang, Y., Tang, Q., Duan, P., et al. (2018), Curcumin as a therapeutic agent for blocking NF-kappaB activation in ulcerative colitis. Immunopharmacol Immunotoxicol 40: 476-482, 10.1080/08923973.2018.1469145
Wheeler, D.S., Catravas, J.D., Odoms, K., et al. (2004), Epigallocatechin-3-gallate, a green tea-derived polyphenol, inhibits IL-1 beta-dependent proinflammatory signal transduction in cultured respiratory epithelial cells. J Nutr 134: 1039-1044, 10.1093/jn/134.5.1039
Xu, F., Wang, F., Wen, T., et al. (2017), Inhibition of NLRP3 inflammasome: a new protective mechanism of cinnamaldehyde in endotoxin poisoning of mice. Immunopharmacol Immunotoxicol 39: 296-304, 10.1080/08923973.2017.1355377